A drug

Properties
  Formula: C13690H20958N3682O4376S136
  Exact mass: 311303.2636
  Mol weight: 311498.05
  Type: Peptide
  Sequence: (A chain) ATRRYYLGAV ELSWDYMQSD LGELPVDARF PPRVPKSFPF NTSVVYKKTL FVEFTDHLFN IAKPRPPWMG LLGPTIQAEV YDTVVITLKN MASHPVSLHA VGVSYWKASE GAEYDDQTSQ REKEDDKVFP GGSHTYVWQV LKENGPMASD PLCLTYSYLS HVDLVKDLNS GLIGALLVCR EGSLAKEKTQ TLHKFILLFA VFDEGKSWHS ETKNSLMQDR DAASARAWPK MHTVNGYVNR SLPGLIGCHR KSVYWHVIGM GTTPEVHSIF LEGHTFLVRN HRQASLEISP ITFLTAQTLL MDLGQFLLFC HISSHQHDGM EAYVKVDSCP EEPQLRMKNN EEAEDYDDDL TDSEMDVVRF DDDNSPSFIQ IRSVAKKHPK TWVHYIAAEE EDWDYAPLVL APDDRSYKSQ YLNNGPQRIG RKYKKVRFMA YTDETFKTRE AIQHESGILG PLLYGEVGDT LLIIFKNQAS RPYNIYPHGI TDVRPLYSRR LPKGVKHLKD FPILPGEIFK YKWTVTVEDG PTKSDPRCLT RYYSSFVNME RDLASGLIGP LLICYKESVD QRGNQIMSDK RNVILFSVFD ENRSWYLTEN IQRFLPNPAG VQLEDPEFQA SNIMHSINGY VFDSLQLSVC LHEVAYWYIL SIGAQTDFLS VFFSGYTFKH KMVYEDTLTL FPFSGETVFM SMENPGLWIL GCHNSDFRNR GMTALLKVSS CDKNTGDYYE DSYEDISAYL LSKNNAIEPR SFSQNGTSES ATPESGPGSE PATSGSETPG TSESATPESG PGSEPATSGS ETPGTSESAT PESGPGTSTE PSEGSAPGSP AGSPTSTEEG TSESATPESG PGSEPATSGS ETPGTSESAT PESGPGSPAG SPTSTEEGSP AGSPTSTEEG TSTEPSEGSA PGTSESATPE SGPGTSESAT PESGPGTSES ATPESGPGSE PATSGSETPG SEPATSGSET PGSPAGSPTS TEEGTSTEPS EGSAPGTSTE PSEGSAPGSE PATSGSETPG TSESATPESG PGTSTEPSEG SAPASSEITR TTLQSDQEEI DYDDTISVEM KKEDFDIYDE DENQSPRSFQ KKTRHYFIAA VERLWDYGMS SSPHVLRNRA QSGSVPQFKK VVFQEFTDGS FTQPLYRGEL NEHLGLLGPY IRAEVEDNIM VTFRNQASRP YSFYSSLISY EEDQRQGAEP RKNFVKPNET KTYFWKVQHH MAPTKDEFDC KAWAYFSDVD LEKDVHSGLI GPLLVCHTNT LNPAHGRQVT VQEFALFFTI FDETKSWYFT ENMERNCRAP CNIQMEDPTF KENYRFHAIN GYIMDTLPGL VMAQDQRIRW YLLSMGSNEN IHSIHFSGHV FTVRKKEEYK MALYNLYPGV FETVEMLPSK AGIWRVECLI GEHLHAGMST LFLVYSNKCQ TPLGMASGHI RDFQITASGQ YGQWAPKLAR LHYSGSINAW STKEPFSWIK VDLLAPMIIH GIKTQGARQK FSSLYISQFI IMYSLDGKKW QTYRGNSTGT LMVFFGNVDS SGIKHNIFNP PIIARYIRLH PTHYSIRSTL RMELMGCDLN SCSMPLGMES KAISDAQITA SSYFTNMFAT WSPSKARLHL QGRSNAWRPQ VNNPKEWLQV DFQKTMKVTG VTTQGVKSLL TSMYVKEFLI SSSQDGHQWT LFFQNGKVKV FQGNQDSFTP VVNSLDPPLL TRYLRIHPQS WVHQIALRME VLGCEAQDLY DKTHTCPPCP APELLGGPSV FLFPPKPKDT LMISRTPEVT CVVVDVSHED PEVKFNWYVD GVEVHNAKTK PREEQYNSTY RVVSVLTVLH QDWLNGKEYK CKVSNKALPA PIEKTISKAK GQPREPQVYT LPPSRDELTK NQVSLTCLVK GFYPSDIAVE WESNGQPENN YKTTPPVLDS DGSFFLYSKL TVDKSRWQQG NVFSCSVMHE ALHNHYTQKS LSLSPG (B chain) SLSCRPPMVK LVCPADNLRA EGLECTKTCQ NYDLECMSMG CVSGCLCPPG MVRHENRCVA LERCPCFHQG KEYAPGETVK IGCNTCVCRD RKWNCTDHVC DATCSTIGMA HYLTFDGLKY LFPGECQYVL VQDYCGSNPG TFRILVGNKG CSHPSVKCKK RVTILVEGGE IELFDGEVNV KRPMKDETHF EVVESGRYII LLLGKALSVV WDRHLSISVV LKQTYQEKVC GLCGNFDGIQ NNDLTSSNLQ VEEDPVDFGN SWKVSSQCAD TRKVPLDSSP ATCHNNIMKQ TMVDSSCRIL TSDVFQDCNK LVDPEPYLDV CIYDTCSCES IGDCAAFCDT IAAYAHVCAQ HGKVVTWRTA TLCPQSCEER NLRENGYEAE WRYNSCAPAC QVTCQHPEPL ACPVQCVEGC HAHCPPGKIL DELLQTCVDP EDCPVCEVAG RRFASGKKVT LNPSDPEHCQ ICHCDVVNLT CEACQEPGTS ESATPESGPG SEPATSGSET PGTSESATPE SGPGSEPATS GSETPGTSES ATPESGPGTS TEPSEGSAPG SPAGSPTSTE EGTSESATPE SGPGSEPATS GSETPGTSES ATPESGPGSP AGSPTSTEEG SPAGSPTSTE EGASSDKNTG DYYEDSYEDI SAYLLSKNNA IEPRSFSDKT HTCPPCPAPE LLGGPSVFLF PPKPKDTLMI SRTPEVTCVV VDVSHEDPEV KFNWYVDGVE VHNAKTKPRE EQYNSTYRVV SVLTVLHQDW LNGKEYKCKV SNKALPAPIE KTISKAKGQP REPQVYTLPP SRDELTKNQV SLTCLVKGFY PSDIAVEWES NGQPENNYKT TPPVLDSDGS FFLYSKLTVD KSRWQQGNVF SCSVMHEALH NHYTQKSLSL SPG (Disulfide bridge: A153-A179, A248-A329, A528-A554, A630-A711, A1220-A1246, A1287-A1291, A1409-A1557, A1562-A1714, A1761-A1821, A1867-A1925, B4-B45, B13-B41, B25-B36, B29-B64, B47-B58, B66-B88, B83-B100, B86-B95, B104-B233, B126-B268, B135-B230, B151-B158, B283-B326, B297-B321, B308-B348, B328-B334, B338-B363, B367-B410, B386-B406, B390-B402, B394-B433, B414-B427, B436-B464, B459-B474, B462-B471, B698-B758, B804-B862, B1726-B663, B1729-B666)

Efficacy
  Bleeding suppressant, Replenisher (coagulation factor)

Targets
  F8* [HSA_VAR:2157v1]

Pathways of the targets
  Complement and coagulation cascades (hsa04610)

Networks
  Coagulation cascade (nt06514)

Class
  Blood modifier agent
  DG02016  Hemostatics
  DG02014  Blood coagulation accelerant
  DG02013  Blood coagulation factor

The drug described above: Efanesoctocog alfa (INN)
KEGG drug D12441
Also called: Efanesoctocog alfa (genetical recombination) (JAN); Altuviiio (TN); Altuvoct (TN)

Classification
  Anatomical Therapeutic Chemical (ATC) classification > B BLOOD AND BLOOD FORMING ORGANS > B02 ANTIHEMORRHAGICS > B02B VITAMIN K AND OTHER HEMOSTATICS > B02BD Blood coagulation factors > B02BD02 Coagulation factor VIII
  Therapeutic category of drugs in Japan > 6  Agents against pathologic organisms and parasites > 63  Biological preparations > 634  Human blood preparations > 6349  Others
  Drug groups > Blood modifier agent > DG02016  Hemostatics > DG02014  Blood coagulation accelerant > DG02013  Blood coagulation factor > DG00170  Blood coagulation factor VIII
  Target-based classification of drugs > Not elsewhere classified > Organismal systems > Complement and coagulation > F8* [HSA_VAR:2157v1]
  New drug approvals in Europe [br08329.html] > European public assessment reports (EPAR) authorised medicine
  New drug approvals in Japan [br08318.html] > Drugs with new active ingredients
  New drug approvals in the USA, Europe and Japan [br08328.html] > Approval dates by FDA, EMA and PMDA

Comment
  Therapeutic category: 6349
  ATC code: B02BD02
  Chemical structure group: DG00170
  Product (DG00170): D08798<JP> D05409<JP> D10227<JP> D10539<JP> D10758<JP> D10759<JP> D10760<JP> D10771<JP> D10818<JP> D10831<JP> D10842<JP> D12441<JP>

Cross-references
  CAS: 2252477-42-0
  PubChem: 497620854
